Intracellular demand in Geobacter metallireducens GS-15
Subsystem of iAF987, a genome-scale metabolic model of Geobacter metallireducens GS-15. It holds 2 reactions.

Boundary reactions, cytosol, leaves the system: 5'-deoxyribose; S-Adenosyl-4-methylthio-2-oxobutanoate.